SERPINB6: innate immunity interactions
Curated in InnateDB. Organism: Homo sapiens.

LYL1 interacts with SERPINB6 (physical association; SERPINB6 dna). chromatin immunoprecipitation array, lymphocyte, chronic myeloid leukemia cell line, PMID 18160048